MNXR134653: R06454

Reaction: 8,8a-Deoxyoleandolide (MNXM1103620) + O2 (MNXM735438) + NADPH (MNXM738702) = oleandolide (MNXM5862) + NADP(+) (MNXM5) + H2O (WATER)
Not balanced or not checked.
Compounds:
- 8,8a-Deoxyoleandolide (MNXM1103620; chebi:29504), C20H36O6, charge 0, SMILES C[C@@H]1[C@@H](O)[C@@H](C)C[C@@H](C)C(=O)[C@H](C)[C@@H](O)[C@@H](C)[C@@H](C)OC(=O)[C@H](C)[C@H]1O
- O2 (MNXM735438; chebi:15379), O2, charge 0, SMILES O=O
- NADPH (MNXM738702; chebi:57783), C21H26N7O17P3, charge -4, SMILES NC(=O)C1=CN([C@@H]2O[C@H](COP(=O)([O-])OP(=O)([O-])OC[C@H]3O[C@@H](N4C=NC5=C4N=CN=C5N)[C@H](OP(=O)([O-])[O-])[C@@H]3O)[C@@H](O)[C@H]2O)C=CC1
- oleandolide (MNXM5862; chebi:29658), C20H34O7, charge 0, SMILES C[C@@H]1[C@@H](O)[C@@H](C)C[C@@]2(CO2)C(=O)[C@H](C)[C@@H](O)[C@@H](C)[C@@H](C)OC(=O)[C@H](C)[C@H]1O
- NADP(+) (MNXM5; chebi:58349), C21H25N7O17P3, charge -3, SMILES NC(=O)C1=CC=C[N+]([C@@H]2O[C@H](COP(=O)([O-])OP(=O)([O-])OC[C@H]3O[C@@H](N4C=NC5=C4N=CN=C5N)[C@H](OP(=O)([O-])[O-])[C@@H]3O)[C@@H](O)[C@H]2O)=C1
- H2O (WATER; mnx:WATER), H2O, charge 0, SMILES [H]O[H]
EC numbers: 1.14.13.-

The same reaction in each source database:
- ModelSEED rxn04315 (R06454; 8,8a-deoxyoleandolide monooxygenase): NADPH + O2 + 8,8a-Deoxyoleandolide = H2O + NADP + H+ + Oleandolide
- ModelSEED rxn23243 (8,8a-deoxyoleandolide monooxygenase; RXN-12913.c): NADPH + O2 + 8,8a-Deoxyoleandolide = H2O + NADP + H+ + Oleandolide
